9-octadecenal (cpd23520) in ModelSEED biochemistry

formula C18H34O, charge 0, mass 266.0; SMILES CCCCCCCC/C=C\CCCCCCCC=O; InChIKey ZENZJGDPWWLORF-KTKRTIGZSA-N

Synonyms: cis-9-octadecenal; octadecenal

MetaCyc CPD-12667

Formed in:
- NADP + 1-octadecanol <=> NADPH + 3 H+ + 9-octadecenal (rxn35920, EC 1.1.1.71)
- NAD + 1-octadecanol <=> NADH + 3 H+ + 9-octadecenal (rxn35921, EC 1.1.1.71)
Consumed in:
- H2O + NADP + 9-octadecenal <=> NADPH + 6 H+ + (Z,Z)-9,12-Octadecadienoic acid (rxn36408, EC 1.2.1.5)
- H2O + NAD + 9-octadecenal <=> NADH + 6 H+ + (Z,Z)-9,12-Octadecadienoic acid (rxn36409, EC 1.2.1.5)
- H2O + NADP + 9-octadecenal => NADPH + 8 H+ + 9,12-(Z,Z)-octadecadien-6-ynoate (rxn36446, EC 1.2.1.5)
- H2O + NAD + 9-octadecenal => NADH + 8 H+ + 9,12-(Z,Z)-octadecadien-6-ynoate (rxn36447, EC 1.2.1.5)
- H2O + NADP + 9-octadecenal <=> NADPH + 8 H+ + Stearidonic acid (rxn36448, EC 1.2.1.5)
- H2O + NAD + 9-octadecenal <=> NADH + 8 H+ + Stearidonic acid (rxn36449, EC 1.2.1.5)
- H2O + NADP + 9-octadecenal => NADPH + 10 H+ + 9,12,15-(Z,Z,Z)-octadecatrien-6-ynoate (rxn36450, EC 1.2.1.5)
- H2O + NAD + 9-octadecenal => NADH + 10 H+ + 9,12,15-(Z,Z,Z)-octadecatrien-6-ynoate (rxn36451, EC 1.2.1.5)
- H2O + NADP + 9-octadecenal => NADPH + 2 H+ + Elaidinsaure (rxn36452, EC 1.2.1.5)
- H2O + NAD + 9-octadecenal => NADH + 2 H+ + Elaidinsaure (rxn36453, EC 1.2.1.5)
- H2O + NADP + 9-octadecenal <=> NADPH + 6 H+ + Gamolenic acid (rxn36454, EC 1.2.1.5)
- H2O + NAD + 9-octadecenal <=> NADH + 6 H+ + Gamolenic acid (rxn36455, EC 1.2.1.5)
- H2O + NADP + 9-octadecenal <=> NADPH + 4 H+ + 18:2delta9cis,12trans (rxn36456, EC 1.2.1.5)
- H2O + NAD + 9-octadecenal <=> NADH + 4 H+ + 18:2delta9cis,12trans (rxn36457, EC 1.2.1.5)
- H2O + NADP + 9-octadecenal <=> NADPH + 6 H+ + calendate (rxn36458, EC 1.2.1.5)
- H2O + NAD + 9-octadecenal <=> NADH + 6 H+ + calendate (rxn36459, EC 1.2.1.5)
- H2O + NADP + 9-octadecenal <=> NADPH + 6 H+ + Punicic acid (rxn36460, EC 1.2.1.5)
- H2O + NAD + 9-octadecenal <=> NADH + 6 H+ + Punicic acid (rxn36461, EC 1.2.1.5)
- H2O + NADP + 9-octadecenal <=> NADPH + 6 H+ + alpha-Eleostearic acid (rxn36462, EC 1.2.1.5)
- H2O + NAD + 9-octadecenal <=> NADH + 6 H+ + alpha-Eleostearic acid (rxn36463, EC 1.2.1.5)
- H2O + NADP + 9-octadecenal => NADPH + 2 H+ + Petroselinic acid (rxn36464, EC 1.2.1.5)
- H2O + NAD + 9-octadecenal => NADH + 2 H+ + Petroselinic acid (rxn36465, EC 1.2.1.5)
- H2O + NADP + 9-octadecenal <=> NADPH + 4 H+ + 6,9-linoleate (rxn36466, EC 1.2.1.5)
- H2O + NAD + 9-octadecenal <=> NADH + 4 H+ + 6,9-linoleate (rxn36467, EC 1.2.1.5)
- H2O + NADP + 9-octadecenal <=> NADPH + 4 H+ + Linoleate (rxn36468, EC 1.2.1.5)
- H2O + NAD + 9-octadecenal <=> NADH + 4 H+ + Linoleate (rxn36469, EC 1.2.1.5)
- H2O + NADP + 9-octadecenal <=> NADPH + 6 H+ + Linolenate (rxn36470, EC 1.2.1.5)
- H2O + NAD + 9-octadecenal <=> NADH + 6 H+ + Linolenate (rxn36471, EC 1.2.1.5)
- H2O + NADP + 9-octadecenal => NADPH + 2 H+ + Oleate (rxn36472, EC 1.2.1.5)
- H2O + NADP + 9-octadecenal => NADPH + ocdca (rxn36473, EC 1.2.1.5)
- H2O + NAD + 9-octadecenal => NADH + 2 H+ + Oleate (rxn36474, EC 1.2.1.5)
- H2O + NAD + 9-octadecenal => NADH + ocdca (rxn36475, EC 1.2.1.5)